Proposed molecular mechanisms for regulation of VDAC1 overexpression
Signaling pathways regulating VDAC1 overexpression associated with apoptosis, pyroptosis, and ferroptosis. Aditya Karunanithi Nivedita, et al. Cell Commun Signal. 2026;24(NA). PMC12910870, F7

Proposed molecular mechanisms for regulation of VDAC1 overexpression. Cells treated with various cell death inducers, leading to different forms of PCD, all involving activation of the VDAC1 promoter, resulting in its increased expression, followed by its oligomerization and activation of apoptosis, pyroptosis, and ferroptosis. A The activation of p38-MAPK is controlled by MKK3 and MKK6 (MAPK Kinases 3 and 6), which are upstream kinases. The p38-MAPK signaling pathway phosphorylated c-Jun and c-Fos that, as a heterodimer, binds to the AP-1 promoter region and leads to the activation of VDAC1 transcription. SB203580, an inhibitor of MAPK, inhibits c-Fos and c-Jun and, thus, VDAC1 overexpression at the promotor level. B The activation of JNK is controlled by the upstream kinases MKK4 and MKK7 (MAPK Kinases 4 and 7). JNK activates the c-Jun pathway, leading to increased VDAC1 transcription. SP600125, a JNK inhibitor, prevented c-Jun phosphorylation and the increased expression of VDAC1 as induced by various stimuli. C Activation of the CaMK-II pathway resulted in activation of the TF, ATF-1, which binds to the CRE (cAMP Response Element) sequence, 5’-TGACGTCA-3’, which is typically found upstream of genes within the promoter or enhancer regions. KN-62 is an inhibitor of CaMK-II that inhibits ATF-1 phosphorylation, and thereby VDAC1 overexpression at the promoter level. The overexpressed VDAC1 leads to its oligomerization (D) and to the release of pro-apoptotic proteins, ROS overproduction, and increased [Ca2+], and subsequently to PCD

Text mining of the figure suggests these Homo sapiens genes: VDAC1
